(2Z,4S,5R)-2-amino-4,5,6-trihydroxyhex-2-enoate = (4S,5R)-4,5,6-trihydroxy-2-iminohexanoate
Rhea reaction RHEA:49540

Left side:
- (2Z,4S,5R)-2-amino-4,5,6-trihydroxyhex-2-enoate [(2Z,4S,5R)-2-amino-4,5,6-trihydroxyhex-2-enoic acid zwitterion]: CHEBI:131706; formula C6H11NO5, charge 0; SMILES [NH3+]/C(=C\[C@H](O)[C@H](O)CO)C(=O)[O-]
Right side:
- (4S,5R)-4,5,6-trihydroxy-2-iminohexanoate [(4S,5R)-4,5,6-trihydroxy-2-iminohexanoic acid zwitterion]: CHEBI:131707; formula C6H11NO5, charge 0; SMILES [NH2+]=C(C[C@H](O)[C@H](O)CO)C(=O)[O-]
Reaction SMILES (left to right): [NH3+]/C(=C\[C@H](O)[C@H](O)CO)C(=O)[O-]>>[NH2+]=C(C[C@H](O)[C@H](O)CO)C(=O)[O-]
Status: approved, chemically balanced.
Cross-references: MetaCyc RXN-15572; KEGG R10774
Comment: RHEA:49540 part of RHEA:12488

Literature: PMID:7766176, PMID:7068563, PMID:12686150
